MCF2L2 (MCF.2 cell line derived transforming sequence-like 2)
Signalling relations curated in SPIKE. Organism: Homo sapiens.

- Member of: ARHGEFs (family)
- Upstream: CREB1 activates (+) MCF2L2 by transcription regulation. CREB1 TF target genes [Sherman 2010, PMID 20864035]
- Interacts with: MEGF10 (Y2H) [PMID 17145710]